Pathway figure: COX-2 increases insulin signaling by downregulation of miR-183
Paper: Regulation of MicroRNA 183 by Cyclooxygenase 2 in Liver Is DEAD-Box Helicase p68 (DDX5) Dependent: Role in Insulin Signaling. Omar Motiño, et al. Mol Cell Biol. 2015 Jul;35(14):2554-2567. PMC4475926, F9
Possible Homo sapiens genes, matched automatically to the figure's text: DGCR8, DDX5, IRS1, DROSHA
Possible Mus musculus genes, matched automatically to the figure's text: Dgcr8, Ddx5, Drosha

Caption: COX-2 increases insulin signaling by downregulation of miR-183. PGE2 stabilizes DDX5 expression through the PI3K/p300 signaling pathway. COX-2 associates with the Drosha complex through DDX5 and prevents the conversion of pri-miRNAs into pre-miRNAs. The association leads to a decrease of mature miR-183 levels and therefore to an increase in the level of its gene target, IRS1, a key protein in the insulin signaling pathway. DDX5, DEAD-box helicase p68; Drosha, RNase type III; DGCR8, DiGeorge syndrome critical region gene 8; m7G, 7-methylguanosine-cap.
